Curated chemical-gene interactions, Comparative Toxicogenomics Database
Organism: Lepeophtheirus salmonis

Effects on cell and tissue processes:
- the compound results in decreased molting cycle, chitin-based cuticle, in Animal Shells (PMID 31545833)

Compound: teflubenzuron (MeSH C052595)
